Reaction: UDP (MNXM1102128) + 1-16:0-2-18:3-digalactosyldiacylglycerol (MNXM13869) + H(+) (MNXM1) = UDP-alpha-D-galactose (MNXM1104754) + 1-(9Z,12Z,15Z-octadecatrienoyl)-2-hexadecanoyl-3-beta-D-galactosyl-sn-glycerol (MNXM9567)
Mass and charge balanced.

The same reaction in each source database:
- ModelSEED: UDP-galactose + 1-(9Z,12Z,15Z-octadecatrienoyl)-2-hexadecanoyl-3-O-beta-D-galactosyl-sn-glycerol = UDP + 1-16:0-2-18:3-digalactosyldiacylglycerol

Names: Digalactosyldiacylglycerol synthase; RXN-1225.c.chlamyexp.CPD-8074_CPD-8164; digalactosyldiacylglycerol synthase
EC numbers: 2.4.1.241 (digalactosyldiacylglycerol synthase)
Source identifiers: ModelSEED rxn38938
MetaNetX MNXR182628
